YC 170
KEGG compound C13760

Properties:
  Formula: C28H26ClN3O3
  Exact mass: 487.1663
  Mol weight: 487.9773

Cross-references:
  CAS: 59946-73-5
  PubChem: 586346
  ChEBI: 35049
  NIKKAJI: J23.692F
